HEM13 (SGD:S000002451)
GO-CAM causal activity model. Organism: Saccharomyces cerevisiae S288C.

Annotated activities:
- HEM13 has coproporphyrinogen oxidase activity [mutant phenotype: PMID 2838478]
- HEM13 acts in heme biosynthetic process [mutant phenotype: PMID 7035824]
Other statements:
- HEM13 (located in cytosol) [direct assay: PMID 3516695]